MNXR164231: reaction in the MetaNetX namespace

Reaction: a reduced two electron carrier (MNXM36) + O2 (MNXM735438) + 7,8-dihydroneoxanthin (MNXM818753) = 8-hydroxy-trans-neoxanthin (MNXM818751) + Acceptor (MNXM8975) + H2O (WATER)
Not balanced or not checked.
Compounds:
- a reduced two electron carrier (MNXM36; metacycM:Donor-H2), H4*, charge 0, SMILES [H][*]([H])([H])[H]
- O2 (MNXM735438; chebi:15379), O2, charge 0, SMILES O=O
- 7,8-dihydroneoxanthin (MNXM818753; metacycM:CPD-20698), C40H58O4, charge 0, SMILES C/C(C=C=C1C(C)(C)C[C@H](O)C[C@@]1(C)O)=C\C=C\C(C)=C\C=C\C=C(C)\C=C\C=C(/C)CC[C@@]12O[C@]1(C)C[C@@H](O)CC2(C)C
- 8-hydroxy-trans-neoxanthin (MNXM818751; metacycM:CPD-20696), C40H58O5, charge 0, SMILES C/C(C=C=C1C(C)(C)C[C@H](O)C[C@@]1(C)O)=C\C=C\C(C)=C\C=C\C=C(C)\C=C\C=C(/C)C(O)C[C@@]12O[C@]1(C)C[C@@H](O)CC2(C)C
- Acceptor (MNXM8975; keggC:C00028)
- H2O (WATER; mnx:WATER), H2O, charge 0, SMILES [H]O[H]

The same reaction in each source database:
- MetaCyc RXN-19204: 7,8-dihydroneoxanthin + dioxygen + a reduced two electron carrier => 8-hydroxy-trans-neoxanthin + H2O + an oxidized electron carrier
- ModelSEED rxn43707: O2 + Donor-H2 + 7,8-dihydro-neoxanthin = H2O + Acceptor + 8-hydroxy-trans-neoxanthin
